Source: MiMeDB, the Microbial Metabolites Database

## Reactions (main precursor => main product)
CL(12:0/14:1(11Z)/14:1(11Z)/24:1(9Z)) => 2-MLCL(12:0/0:0/14:1(11Z)/24:1(9Z)); enzyme: Cardiolipin-specific deacylase 1, mitochondrial; found in 2 microbes, among them Saccharomyces cerevisiae, Schizosaccharomyces pombe; source RHEA
CL(12:0/14:1(11Z)/14:1(11Z)/26:0) => 2-MLCL(12:0/0:0/14:1(11Z)/26:0); enzyme: Cardiolipin-specific deacylase 1, mitochondrial; found in 2 microbes, among them Saccharomyces cerevisiae, Schizosaccharomyces pombe; source RHEA
CL(12:0/14:1(11Z)/14:1(11Z)/26:1(11Z)) => 2-MLCL(12:0/0:0/14:1(11Z)/26:1(11Z)); enzyme: Cardiolipin-specific deacylase 1, mitochondrial; found in 2 microbes, among them Saccharomyces cerevisiae, Schizosaccharomyces pombe; source RHEA
CL(12:0/14:1(11Z)/14:1(11Z)/28:0) => 2-MLCL(12:0/0:0/14:1(11Z)/28:0); enzyme: Cardiolipin-specific deacylase 1, mitochondrial; found in 2 microbes, among them Saccharomyces cerevisiae, Schizosaccharomyces pombe; source RHEA
CL(12:0/14:1(11Z)/14:1(11Z)/28:1(11Z)) => 2-MLCL(12:0/0:0/14:1(11Z)/28:1(11Z)); enzyme: Cardiolipin-specific deacylase 1, mitochondrial; found in 2 microbes, among them Saccharomyces cerevisiae, Schizosaccharomyces pombe; source RHEA
CL(12:0/14:1(11Z)/14:1(11Z)/30:0) => 2-MLCL(12:0/0:0/14:1(11Z)/30:0); enzyme: Cardiolipin-specific deacylase 1, mitochondrial; found in 2 microbes, among them Saccharomyces cerevisiae, Schizosaccharomyces pombe; source RHEA
CL(12:0/14:1(11Z)/14:1(9Z)/20:0) => 2-MLCL(12:0/0:0/14:1(9Z)/20:0); enzyme: Cardiolipin-specific deacylase 1, mitochondrial; found in 2 microbes, among them Saccharomyces cerevisiae, Schizosaccharomyces pombe; source RHEA
CL(12:0/14:1(11Z)/14:1(9Z)/20:1(11Z)) => 2-MLCL(12:0/0:0/14:1(9Z)/20:1(11Z)); enzyme: Cardiolipin-specific deacylase 1, mitochondrial; found in 2 microbes, among them Saccharomyces cerevisiae, Schizosaccharomyces pombe; source RHEA
CL(12:0/14:1(11Z)/14:1(9Z)/20:1(13Z)) => 2-MLCL(12:0/0:0/14:1(9Z)/20:1(13Z)); enzyme: Cardiolipin-specific deacylase 1, mitochondrial; found in 2 microbes, among them Saccharomyces cerevisiae, Schizosaccharomyces pombe; source RHEA
CL(12:0/14:1(11Z)/14:1(9Z)/22:0) => 2-MLCL(12:0/0:0/14:1(9Z)/22:0); enzyme: Cardiolipin-specific deacylase 1, mitochondrial; found in 2 microbes, among them Saccharomyces cerevisiae, Schizosaccharomyces pombe; source RHEA
CL(12:0/14:1(11Z)/14:1(9Z)/22:1(11Z)) => 2-MLCL(12:0/0:0/14:1(9Z)/22:1(11Z)); enzyme: Cardiolipin-specific deacylase 1, mitochondrial; found in 2 microbes, among them Saccharomyces cerevisiae, Schizosaccharomyces pombe; source RHEA
CL(12:0/14:1(11Z)/14:1(9Z)/22:1(9Z)) => 2-MLCL(12:0/0:0/14:1(9Z)/22:1(9Z)); enzyme: Cardiolipin-specific deacylase 1, mitochondrial; found in 2 microbes, among them Saccharomyces cerevisiae, Schizosaccharomyces pombe; source RHEA
CL(12:0/14:1(11Z)/14:1(9Z)/24:0) => 2-MLCL(12:0/0:0/14:1(9Z)/24:0); enzyme: Cardiolipin-specific deacylase 1, mitochondrial; found in 2 microbes, among them Saccharomyces cerevisiae, Schizosaccharomyces pombe; source RHEA
CL(12:0/14:1(11Z)/14:1(9Z)/24:1(11Z)) => 2-MLCL(12:0/0:0/14:1(9Z)/24:1(11Z)); enzyme: Cardiolipin-specific deacylase 1, mitochondrial; found in 2 microbes, among them Saccharomyces cerevisiae, Schizosaccharomyces pombe; source RHEA
CL(12:0/14:1(11Z)/14:1(9Z)/24:1(9Z)) => 2-MLCL(12:0/0:0/14:1(9Z)/24:1(9Z)); enzyme: Cardiolipin-specific deacylase 1, mitochondrial; found in 2 microbes, among them Saccharomyces cerevisiae, Schizosaccharomyces pombe; source RHEA
CL(12:0/14:1(11Z)/14:1(9Z)/26:0) => 2-MLCL(12:0/0:0/14:1(9Z)/26:0); enzyme: Cardiolipin-specific deacylase 1, mitochondrial; found in 2 microbes, among them Saccharomyces cerevisiae, Schizosaccharomyces pombe; source RHEA
CL(12:0/14:1(11Z)/14:1(9Z)/26:1(11Z)) => 2-MLCL(12:0/0:0/14:1(9Z)/26:1(11Z)); enzyme: Cardiolipin-specific deacylase 1, mitochondrial; found in 2 microbes, among them Saccharomyces cerevisiae, Schizosaccharomyces pombe; source RHEA
CL(12:0/14:1(11Z)/14:1(9Z)/28:0) => 2-MLCL(12:0/0:0/14:1(9Z)/28:0); enzyme: Cardiolipin-specific deacylase 1, mitochondrial; found in 2 microbes, among them Saccharomyces cerevisiae, Schizosaccharomyces pombe; source RHEA
CL(12:0/14:1(11Z)/14:1(9Z)/28:1(11Z)) => 2-MLCL(12:0/0:0/14:1(9Z)/28:1(11Z)); enzyme: Cardiolipin-specific deacylase 1, mitochondrial; found in 2 microbes, among them Saccharomyces cerevisiae, Schizosaccharomyces pombe; source RHEA
CL(12:0/14:1(11Z)/14:1(9Z)/30:0) => 2-MLCL(12:0/0:0/14:1(9Z)/30:0); enzyme: Cardiolipin-specific deacylase 1, mitochondrial; found in 2 microbes, among them Saccharomyces cerevisiae, Schizosaccharomyces pombe; source RHEA
CL(12:0/14:1(11Z)/15:0/23:1(11Z)) => 2-MLCL(12:0/0:0/15:0/23:1(11Z)); enzyme: Cardiolipin-specific deacylase 1, mitochondrial; found in 2 microbes, among them Saccharomyces cerevisiae, Schizosaccharomyces pombe; source RHEA
CL(12:0/14:1(11Z)/15:0/23:1(9Z)) => 2-MLCL(12:0/0:0/15:0/23:1(9Z)); enzyme: Cardiolipin-specific deacylase 1, mitochondrial; found in 2 microbes, among them Saccharomyces cerevisiae, Schizosaccharomyces pombe; source RHEA
CL(12:0/14:1(11Z)/15:0/25:0) => 2-MLCL(12:0/0:0/15:0/25:0); enzyme: Cardiolipin-specific deacylase 1, mitochondrial; found in 2 microbes, among them Saccharomyces cerevisiae, Schizosaccharomyces pombe; source RHEA
CL(12:0/14:1(11Z)/15:0/25:1(11Z)) => 2-MLCL(12:0/0:0/15:0/25:1(11Z)); enzyme: Cardiolipin-specific deacylase 1, mitochondrial; found in 2 microbes, among them Saccharomyces cerevisiae, Schizosaccharomyces pombe; source RHEA
CL(12:0/14:1(11Z)/15:0/25:1(9Z)) => 2-MLCL(12:0/0:0/15:0/25:1(9Z)); enzyme: Cardiolipin-specific deacylase 1, mitochondrial; found in 2 microbes, among them Saccharomyces cerevisiae, Schizosaccharomyces pombe; source RHEA
CL(12:0/14:1(11Z)/15:0/27:0) => 2-MLCL(12:0/0:0/15:0/27:0); enzyme: Cardiolipin-specific deacylase 1, mitochondrial; found in 2 microbes, among them Saccharomyces cerevisiae, Schizosaccharomyces pombe; source RHEA
CL(12:0/14:1(11Z)/15:0/27:1(11Z)) => 2-MLCL(12:0/0:0/15:0/27:1(11Z)); enzyme: Cardiolipin-specific deacylase 1, mitochondrial; found in 2 microbes, among them Saccharomyces cerevisiae, Schizosaccharomyces pombe; source RHEA
CL(12:0/14:1(11Z)/15:0/27:1(9Z)) => 2-MLCL(12:0/0:0/15:0/27:1(9Z)); enzyme: Cardiolipin-specific deacylase 1, mitochondrial; found in 2 microbes, among them Saccharomyces cerevisiae, Schizosaccharomyces pombe; source RHEA
CL(12:0/14:1(11Z)/15:0/29:0) => 2-MLCL(12:0/0:0/15:0/29:0); enzyme: Cardiolipin-specific deacylase 1, mitochondrial; found in 2 microbes, among them Saccharomyces cerevisiae, Schizosaccharomyces pombe; source RHEA
CL(12:0/14:1(11Z)/15:1(11Z)/23:1(11Z)) => 2-MLCL(12:0/0:0/15:1(11Z)/23:1(11Z)); enzyme: Cardiolipin-specific deacylase 1, mitochondrial; found in 2 microbes, among them Saccharomyces cerevisiae, Schizosaccharomyces pombe; source RHEA
CL(12:0/14:1(11Z)/15:1(11Z)/23:1(9Z)) => 2-MLCL(12:0/0:0/15:1(11Z)/23:1(9Z)); enzyme: Cardiolipin-specific deacylase 1, mitochondrial; found in 2 microbes, among them Saccharomyces cerevisiae, Schizosaccharomyces pombe; source RHEA
CL(12:0/14:1(11Z)/15:1(11Z)/25:0) => 2-MLCL(12:0/0:0/15:1(11Z)/25:0); enzyme: Cardiolipin-specific deacylase 1, mitochondrial; found in 2 microbes, among them Saccharomyces cerevisiae, Schizosaccharomyces pombe; source RHEA
CL(12:0/14:1(11Z)/15:1(11Z)/25:1(11Z)) => 2-MLCL(12:0/0:0/15:1(11Z)/25:1(11Z)); enzyme: Cardiolipin-specific deacylase 1, mitochondrial; found in 2 microbes, among them Saccharomyces cerevisiae, Schizosaccharomyces pombe; source RHEA
CL(12:0/14:1(11Z)/15:1(11Z)/25:1(9Z)) => 2-MLCL(12:0/0:0/15:1(11Z)/25:1(9Z)); enzyme: Cardiolipin-specific deacylase 1, mitochondrial; found in 2 microbes, among them Saccharomyces cerevisiae, Schizosaccharomyces pombe; source RHEA
CL(12:0/14:1(11Z)/15:1(11Z)/27:0) => 2-MLCL(12:0/0:0/15:1(11Z)/27:0); enzyme: Cardiolipin-specific deacylase 1, mitochondrial; found in 2 microbes, among them Saccharomyces cerevisiae, Schizosaccharomyces pombe; source RHEA
CL(12:0/14:1(11Z)/15:1(11Z)/27:1(11Z)) => 2-MLCL(12:0/0:0/15:1(11Z)/27:1(11Z)); enzyme: Cardiolipin-specific deacylase 1, mitochondrial; found in 2 microbes, among them Saccharomyces cerevisiae, Schizosaccharomyces pombe; source RHEA
CL(12:0/14:1(11Z)/15:1(11Z)/27:1(9Z)) => 2-MLCL(12:0/0:0/15:1(11Z)/27:1(9Z)); enzyme: Cardiolipin-specific deacylase 1, mitochondrial; found in 2 microbes, among them Saccharomyces cerevisiae, Schizosaccharomyces pombe; source RHEA
CL(12:0/14:1(11Z)/15:1(11Z)/29:0) => 2-MLCL(12:0/0:0/15:1(11Z)/29:0); enzyme: Cardiolipin-specific deacylase 1, mitochondrial; found in 2 microbes, among them Saccharomyces cerevisiae, Schizosaccharomyces pombe; source RHEA
CL(12:0/14:1(11Z)/15:1(9Z)/23:1(11Z)) => 2-MLCL(12:0/0:0/15:1(9Z)/23:1(11Z)); enzyme: Cardiolipin-specific deacylase 1, mitochondrial; found in 2 microbes, among them Saccharomyces cerevisiae, Schizosaccharomyces pombe; source RHEA
CL(12:0/14:1(11Z)/15:1(9Z)/23:1(9Z)) => 2-MLCL(12:0/0:0/15:1(9Z)/23:1(9Z)); enzyme: Cardiolipin-specific deacylase 1, mitochondrial; found in 2 microbes, among them Saccharomyces cerevisiae, Schizosaccharomyces pombe; source RHEA
CL(12:0/14:1(11Z)/15:1(9Z)/25:0) => 2-MLCL(12:0/0:0/15:1(9Z)/25:0); enzyme: Cardiolipin-specific deacylase 1, mitochondrial; found in 2 microbes, among them Saccharomyces cerevisiae, Schizosaccharomyces pombe; source RHEA
CL(12:0/14:1(11Z)/15:1(9Z)/25:1(11Z)) => 2-MLCL(12:0/0:0/15:1(9Z)/25:1(11Z)); enzyme: Cardiolipin-specific deacylase 1, mitochondrial; found in 2 microbes, among them Saccharomyces cerevisiae, Schizosaccharomyces pombe; source RHEA
CL(12:0/14:1(11Z)/15:1(9Z)/25:1(9Z)) => 2-MLCL(12:0/0:0/15:1(9Z)/25:1(9Z)); enzyme: Cardiolipin-specific deacylase 1, mitochondrial; found in 2 microbes, among them Saccharomyces cerevisiae, Schizosaccharomyces pombe; source RHEA
CL(12:0/14:1(11Z)/15:1(9Z)/27:0) => 2-MLCL(12:0/0:0/15:1(9Z)/27:0); enzyme: Cardiolipin-specific deacylase 1, mitochondrial; found in 2 microbes, among them Saccharomyces cerevisiae, Schizosaccharomyces pombe; source RHEA
CL(12:0/14:1(11Z)/15:1(9Z)/27:1(11Z)) => 2-MLCL(12:0/0:0/15:1(9Z)/27:1(11Z)); enzyme: Cardiolipin-specific deacylase 1, mitochondrial; found in 2 microbes, among them Saccharomyces cerevisiae, Schizosaccharomyces pombe; source RHEA
CL(12:0/14:1(11Z)/15:1(9Z)/27:1(9Z)) => 2-MLCL(12:0/0:0/15:1(9Z)/27:1(9Z)); enzyme: Cardiolipin-specific deacylase 1, mitochondrial; found in 2 microbes, among them Saccharomyces cerevisiae, Schizosaccharomyces pombe; source RHEA
CL(12:0/14:1(11Z)/15:1(9Z)/29:0) => 2-MLCL(12:0/0:0/15:1(9Z)/29:0); enzyme: Cardiolipin-specific deacylase 1, mitochondrial; found in 2 microbes, among them Saccharomyces cerevisiae, Schizosaccharomyces pombe; source RHEA
CL(12:0/14:1(11Z)/16:1(11Z)/22:1(9Z)) => 2-MLCL(12:0/0:0/16:1(11Z)/22:1(9Z)); enzyme: Cardiolipin-specific deacylase 1, mitochondrial; found in 2 microbes, among them Saccharomyces cerevisiae, Schizosaccharomyces pombe; source RHEA
CL(12:0/14:1(11Z)/16:1(11Z)/24:0) => 2-MLCL(12:0/0:0/16:1(11Z)/24:0); enzyme: Cardiolipin-specific deacylase 1, mitochondrial; found in 2 microbes, among them Saccharomyces cerevisiae, Schizosaccharomyces pombe; source RHEA
CL(12:0/14:1(11Z)/16:1(11Z)/24:1(11Z)) => 2-MLCL(12:0/0:0/16:1(11Z)/24:1(11Z)); enzyme: Cardiolipin-specific deacylase 1, mitochondrial; found in 2 microbes, among them Saccharomyces cerevisiae, Schizosaccharomyces pombe; source RHEA
CL(12:0/14:1(11Z)/16:1(11Z)/24:1(9Z)) => 2-MLCL(12:0/0:0/16:1(11Z)/24:1(9Z)); enzyme: Cardiolipin-specific deacylase 1, mitochondrial; found in 2 microbes, among them Saccharomyces cerevisiae, Schizosaccharomyces pombe; source RHEA
CL(12:0/14:1(11Z)/16:1(11Z)/26:0) => 2-MLCL(12:0/0:0/16:1(11Z)/26:0); enzyme: Cardiolipin-specific deacylase 1, mitochondrial; found in 2 microbes, among them Saccharomyces cerevisiae, Schizosaccharomyces pombe; source RHEA
CL(12:0/14:1(11Z)/16:1(11Z)/26:1(11Z)) => 2-MLCL(12:0/0:0/16:1(11Z)/26:1(11Z)); enzyme: Cardiolipin-specific deacylase 1, mitochondrial; found in 2 microbes, among them Saccharomyces cerevisiae, Schizosaccharomyces pombe; source RHEA
CL(12:0/14:1(11Z)/16:1(11Z)/28:0) => 2-MLCL(12:0/0:0/16:1(11Z)/28:0); enzyme: Cardiolipin-specific deacylase 1, mitochondrial; found in 2 microbes, among them Saccharomyces cerevisiae, Schizosaccharomyces pombe; source RHEA
CL(12:0/14:1(11Z)/16:1(11Z)/28:1(11Z)) => 2-MLCL(12:0/0:0/16:1(11Z)/28:1(11Z)); enzyme: Cardiolipin-specific deacylase 1, mitochondrial; found in 2 microbes, among them Saccharomyces cerevisiae, Schizosaccharomyces pombe; source RHEA
CL(12:0/14:1(11Z)/16:1(11Z)/30:0) => 2-MLCL(12:0/0:0/16:1(11Z)/30:0); enzyme: Cardiolipin-specific deacylase 1, mitochondrial; found in 2 microbes, among them Saccharomyces cerevisiae, Schizosaccharomyces pombe; source RHEA
CL(12:0/14:1(11Z)/16:1(9Z)/18:0) => 2-MLCL(12:0/0:0/16:1(9Z)/18:0); enzyme: Cardiolipin-specific deacylase 1, mitochondrial; found in 2 microbes, among them Saccharomyces cerevisiae, Schizosaccharomyces pombe; source RHEA
CL(12:0/14:1(11Z)/16:1(9Z)/18:1(11Z)) => 2-MLCL(12:0/0:0/16:1(9Z)/18:1(11Z)); enzyme: Cardiolipin-specific deacylase 1, mitochondrial; found in 2 microbes, among them Saccharomyces cerevisiae, Schizosaccharomyces pombe; source RHEA
CL(12:0/14:1(11Z)/16:1(9Z)/18:1(9Z)) => 2-MLCL(12:0/0:0/16:1(9Z)/18:1(9Z)); enzyme: Cardiolipin-specific deacylase 1, mitochondrial; found in 2 microbes, among them Saccharomyces cerevisiae, Schizosaccharomyces pombe; source RHEA
CL(12:0/14:1(11Z)/16:1(9Z)/20:0) => 2-MLCL(12:0/0:0/16:1(9Z)/20:0); enzyme: Cardiolipin-specific deacylase 1, mitochondrial; found in 2 microbes, among them Saccharomyces cerevisiae, Schizosaccharomyces pombe; source RHEA
CL(12:0/14:1(11Z)/16:1(9Z)/20:1(11Z)) => 2-MLCL(12:0/0:0/16:1(9Z)/20:1(11Z)); enzyme: Cardiolipin-specific deacylase 1, mitochondrial; found in 2 microbes, among them Saccharomyces cerevisiae, Schizosaccharomyces pombe; source RHEA
CL(12:0/14:1(11Z)/16:1(9Z)/20:1(13Z)) => 2-MLCL(12:0/0:0/16:1(9Z)/20:1(13Z)); enzyme: Cardiolipin-specific deacylase 1, mitochondrial; found in 2 microbes, among them Saccharomyces cerevisiae, Schizosaccharomyces pombe; source RHEA
CL(12:0/14:1(11Z)/16:1(9Z)/22:0) => 2-MLCL(12:0/0:0/16:1(9Z)/22:0); enzyme: Cardiolipin-specific deacylase 1, mitochondrial; found in 2 microbes, among them Saccharomyces cerevisiae, Schizosaccharomyces pombe; source RHEA
CL(12:0/14:1(11Z)/16:1(9Z)/22:1(11Z)) => 2-MLCL(12:0/0:0/16:1(9Z)/22:1(11Z)); enzyme: Cardiolipin-specific deacylase 1, mitochondrial; found in 2 microbes, among them Saccharomyces cerevisiae, Schizosaccharomyces pombe; source RHEA
CL(12:0/14:1(11Z)/16:1(9Z)/22:1(9Z)) => 2-MLCL(12:0/0:0/16:1(9Z)/22:1(9Z)); enzyme: Cardiolipin-specific deacylase 1, mitochondrial; found in 2 microbes, among them Saccharomyces cerevisiae, Schizosaccharomyces pombe; source RHEA
CL(12:0/14:1(11Z)/16:1(9Z)/24:0) => 2-MLCL(12:0/0:0/16:1(9Z)/24:0); enzyme: Cardiolipin-specific deacylase 1, mitochondrial; found in 2 microbes, among them Saccharomyces cerevisiae, Schizosaccharomyces pombe; source RHEA
CL(12:0/14:1(11Z)/16:1(9Z)/24:1(11Z)) => 2-MLCL(12:0/0:0/16:1(9Z)/24:1(11Z)); enzyme: Cardiolipin-specific deacylase 1, mitochondrial; found in 2 microbes, among them Saccharomyces cerevisiae, Schizosaccharomyces pombe; source RHEA
CL(12:0/14:1(11Z)/16:1(9Z)/24:1(9Z)) => 2-MLCL(12:0/0:0/16:1(9Z)/24:1(9Z)); enzyme: Cardiolipin-specific deacylase 1, mitochondrial; found in 2 microbes, among them Saccharomyces cerevisiae, Schizosaccharomyces pombe; source RHEA
CL(12:0/14:1(11Z)/16:1(9Z)/26:0) => 2-MLCL(12:0/0:0/16:1(9Z)/26:0); enzyme: Cardiolipin-specific deacylase 1, mitochondrial; found in 2 microbes, among them Saccharomyces cerevisiae, Schizosaccharomyces pombe; source RHEA
CL(12:0/14:1(11Z)/16:1(9Z)/26:1(11Z)) => 2-MLCL(12:0/0:0/16:1(9Z)/26:1(11Z)); enzyme: Cardiolipin-specific deacylase 1, mitochondrial; found in 2 microbes, among them Saccharomyces cerevisiae, Schizosaccharomyces pombe; source RHEA
CL(12:0/14:1(11Z)/16:1(9Z)/28:0) => 2-MLCL(12:0/0:0/16:1(9Z)/28:0); enzyme: Cardiolipin-specific deacylase 1, mitochondrial; found in 2 microbes, among them Saccharomyces cerevisiae, Schizosaccharomyces pombe; source RHEA
CL(12:0/14:1(11Z)/16:1(9Z)/28:1(11Z)) => 2-MLCL(12:0/0:0/16:1(9Z)/28:1(11Z)); enzyme: Cardiolipin-specific deacylase 1, mitochondrial; found in 2 microbes, among them Saccharomyces cerevisiae, Schizosaccharomyces pombe; source RHEA
CL(12:0/14:1(11Z)/16:1(9Z)/30:0) => 2-MLCL(12:0/0:0/16:1(9Z)/30:0); enzyme: Cardiolipin-specific deacylase 1, mitochondrial; found in 2 microbes, among them Saccharomyces cerevisiae, Schizosaccharomyces pombe; source RHEA
CL(12:0/14:1(11Z)/18:0/18:0) => 2-MLCL(12:0/0:0/18:0/18:0); enzyme: Cardiolipin-specific deacylase 1, mitochondrial; found in 2 microbes, among them Saccharomyces cerevisiae, Schizosaccharomyces pombe; source RHEA
CL(12:0/14:1(11Z)/18:0/18:1(11Z)) => 2-MLCL(12:0/0:0/18:0/18:1(11Z)); enzyme: Cardiolipin-specific deacylase 1, mitochondrial; found in 2 microbes, among them Saccharomyces cerevisiae, Schizosaccharomyces pombe; source RHEA
CL(12:0/14:1(11Z)/18:0/18:1(9Z)) => 2-MLCL(12:0/0:0/18:0/18:1(9Z)); enzyme: Cardiolipin-specific deacylase 1, mitochondrial; found in 2 microbes, among them Saccharomyces cerevisiae, Schizosaccharomyces pombe; source RHEA
CL(12:0/14:1(11Z)/18:0/20:0) => 2-MLCL(12:0/0:0/18:0/20:0); enzyme: Cardiolipin-specific deacylase 1, mitochondrial; found in 2 microbes, among them Saccharomyces cerevisiae, Schizosaccharomyces pombe; source RHEA
CL(12:0/14:1(11Z)/18:0/20:1(11Z)) => 2-MLCL(12:0/0:0/18:0/20:1(11Z)); enzyme: Cardiolipin-specific deacylase 1, mitochondrial; found in 2 microbes, among them Saccharomyces cerevisiae, Schizosaccharomyces pombe; source RHEA
CL(12:0/14:1(11Z)/18:0/20:1(13Z)) => 2-MLCL(12:0/0:0/18:0/20:1(13Z)); enzyme: Cardiolipin-specific deacylase 1, mitochondrial; found in 2 microbes, among them Saccharomyces cerevisiae, Schizosaccharomyces pombe; source RHEA
CL(12:0/14:1(11Z)/18:0/22:0) => 2-MLCL(12:0/0:0/18:0/22:0); enzyme: Cardiolipin-specific deacylase 1, mitochondrial; found in 2 microbes, among them Saccharomyces cerevisiae, Schizosaccharomyces pombe; source RHEA

Reaction type: Deacylation